iS_1188: Cysteine Metabolism
Organism: Shigella flexneri 2a str. 2457T
13 reactions and 24 genes.

1. Alanyl aminopeptidase (cys-gly) (AMPTASECG), EC 3.4.11.2, 3.4.13.18, 3.4.11.23, 3.4.11.1, 3.4.13.-
   Cys Gly + H2O -> L-Cysteine + Glycine  (cytosol)
   Genes: pepD [S0306] or pepN [S0993] or pepA [S4490] or pepB [S2742]

2. Cysteine Desulfhydrase (CYSDS), EC 4.4.1.28, 4.4.1.8, 4.4.1.1
   L-Cysteine + H2O -> Hydrogen sulfide + Ammonium + Pyruvate  (cytosol)
   Genes: tnaA [S4017] or metC [S3256]

3. Cysteine synthase (CYSS), EC 2.5.1.47, 2.5.1.65
   O-Acetyl-L-serine + Hydrogen sulfide -> Acetate + L-Cysteine + H+  (cytosol)
   Genes: cysK [S2615] or cysM [S2622]

4. D-cysteine desulfhydrase (CYSDDS), EC 4.4.1.15
   D-Cysteine + H2O -> Hydrogen sulfide + Ammonium + Pyruvate  (cytosol)
   Genes: yedO [S2058]

5. L-cysteine sulfinic acid desulfurase (CYSSADS), EC 4.1.1.12, 4.4.1.1
   3-Sulfino-L-alanine + 2 H+ -> L-Alanine + Sulfur dioxide  (cytosol)
   Genes: S3019

6. Serine O-acetyltransferase (SERAT), EC 2.3.1.30
   Acetyl-CoA + L-Serine <-> O-Acetyl-L-serine + CoA  (cytosol)
   Genes: cysE [S4122]

7. Sulfate adenyltransferase (SADT2), EC 2.7.7.4
   ATP + GTP + H2O + Sulfate -> Adenosine 5'-phosphosulfate + GDP + Phosphate + Diphosphate  (cytosol)
   Genes: cysN [S2967] and cysD [S2968]

8. Adenylyl-sulfate kinase (ADSK), EC 2.7.1.25
   Adenosine 5'-phosphosulfate + ATP -> ADP + H+ + 3'-Phosphoadenylyl sulfate  (cytosol)
   Genes: cysC [S2966]

9. Phosphoadenylyl-sulfate reductase (thioredoxin) (PAPSR), EC 1.8.4.8
   3'-Phosphoadenylyl sulfate + Reduced thioredoxin -> 2 H+ + Adenosine 3',5'-bisphosphate + Sulfite + Oxidized thioredoxin  (cytosol)
   Genes: (cysH [S2971] and trxC [S2817]) or (cysH [S2971] and trxA [S3905])

10. 3',5'-bisphosphate nucleotidase (BPNT), EC 3.1.3.7, 3.1.3.97
   H2O + Adenosine 3',5'-bisphosphate -> AMP + Phosphate  (cytosol)
   Genes: cysQ [S4537]

11. Sulfite reductase (NADPH2) (SULR), EC 1.8.1.2
   5 H+ + 3 NADPH + Sulfite -> 3 H2O + Hydrogen sulfide + 3 NADP+  (cytosol)
   Genes: cysI [S2972] and cysJ [S2973]

12. Phosphoadenylyl-sulfate reductase (glutaredoxin) (PAPSR2), EC 1.8.4.8
   Glutaredoxin (reduced) + 3'-Phosphoadenylyl sulfate -> Glutaredoxin (oxidized) + 2 H+ + Adenosine 3',5'-bisphosphate + Sulfite  (cytosol)
   Genes: (cysH [S2971] and grxA [S0845]) or (cysH [S2971] and grxB [S1148]) or (cysH [S2971] and ydhD [S1814]) or (cysH [S2971] and grxC [S4119])

13. S-sulfo-L-cysteine sulfite lyase (SCYSSL)
   2 Reduced glutathione + S-Sulfo-L-cysteine -> L-Cysteine + Oxidized glutathione + H+ + Sulfite  (cytosol)

Genes: cysC, pepD, pepN, pepA, pepB, cysQ, yedO, tnaA, metC, cysK, cysM, S3019, cysH, trxC, trxA, grxA, grxB, ydhD, grxC, cysE, cysN, cysD, cysI, cysJ